Graphical representation of the systems level response in Halobacterium NRC-1 to direct and indirect effects of G radiation showing both repair and oxidative strategies for cell recovery
An integrated systems approach for understanding cellular responses to gamma radiation. Kenia Whitehead, et al. Mol Syst Biol. 2006;2:47-47. PMC1681521, F2

Graphical representation of the systems level response in Halobacterium NRC-1 to direct and indirect effects of γ radiation showing both repair and oxidative strategies for cell recovery. Text or arrow color indicates whether the cellular process or pathway was upregulated (red) or downregulated (green). Green X's indicate downregulated steps in the TCA cycle. Blue ellipses represent Htr8 and Htr12.
